MNXR159388: 2-lysophosphatidylethanolamine O-acyl transferase (18:2(9Z,12Z)/18:2(9Z,12Z))

Reaction: 1-18:2(9Z,12Z)-2-lysophosphatidylethanolamine (MNXM1091656) + (9Z,12Z)-octadecadienoyl-CoA (MNXM735506) = Phosphatidylethanolamine(18:2(9Z,12Z)/18:2(9Z,12Z)) (MNXM1093887) + CoA (MNXM727276)
Not balanced or not checked.
Compounds:
- 1-18:2(9Z,12Z)-2-lysophosphatidylethanolamine (MNXM1091656; biggM:1agpe182)
- (9Z,12Z)-octadecadienoyl-CoA (MNXM735506; chebi:57383), C39H62N7O17P3S, charge -4, SMILES CCCCC/C=C\C/C=C\CCCCCCCC(=O)SCCNC(=O)CCNC(=O)[C@H](O)C(C)(C)COP(=O)([O-])OP(=O)([O-])OC[C@H]1O[C@@H](N2C=NC3=C2N=CN=C3N)[C@H](O)[C@@H]1OP(=O)([O-])[O-]
- Phosphatidylethanolamine(18:2(9Z,12Z)/18:2(9Z,12Z)) (MNXM1093887; biggM:pe182_9_12)
- CoA (MNXM727276; chebi:57287), C21H32N7O16P3S, charge -4, SMILES CC(C)(COP(=O)([O-])OP(=O)([O-])OC[C@H]1O[C@@H](N2C=NC3=C2N=CN=C3N)[C@H](O)[C@@H]1OP(=O)([O-])[O-])[C@@H](O)C(=O)NCCC(=O)NCCS

The same reaction in each source database:
- BiGG LPEAT_LNA_LNA_sn2_c (2-lysophosphatidylethanolamine O-acyl transferase (18:2(9Z,12Z)/18:2(9Z,12Z))): Coenzyme A + Phosphatidylethanolamine(18:2(9Z,12Z)/18:2(9Z,12Z)) = Linoleic coenzyme A + 1-18:2(9Z,12Z)-2-lysophosphatidylethanolamine
